Regulon: ThuR regulon
Organism: Brucella melitensis 16M
Source: RegPrecise 3
Regulator type: Transcription factor
Regulation mode: repressor
Size: 9 genes in 2 operons
Method: comparative genomics reconstruction; positions are relative to the first gene's start codon
Biological process: Trehalose utilization
Effector: Trehalose
Regulator family: LacI
Regulator locus tag: BMEII0946
Regulog: ThuR - Rhizobiales

Regulated operons:
- thuR. Site: GATTGAAAGCGGTTTGGATT at -126 (score 5.8). Genes: thuR (BMEII0946): Putative trehalose utilization regulator ThuR, LacI family.
- thuE-thuF-thuF-thuG-thuK-thuK-thuA-thuB. Sites: AATCCAAACCGCTTTCAATC at -244 (score 5.8); TACCCAAACCGTTTTCGATT at -75 (score 5.2). Genes: thuE (BMEII0945): Putative trehalose ABC transporter, substrate-binding protein; thuF (BMEII0944): Putative trehalose ABC transporter, inner membrane protein; thuF (BMEII0943): Putative trehalose ABC transporter, inner membrane protein; thuG (BMEII0942): Putative trehalose ABC transporter, inner membrane protein; thuK (BMEII0941): Putative trehalose ABC transporter, ATP-binding protein; thuK (BMEII0940): Putative trehalose ABC transporter, ATP-binding protein; thuA (BMEII0939): Trehalose utilization protein ThuA; thuB (BMEII0938): Trehalose utilization oxidoreductase protein ThuB.
